an omega-oxo fatty acid + NAD(+) + H2O = a dicarboxylate + NADH + 2 H(+)
Rhea reaction RHEA:39039

Left side:
- an omega-oxo fatty acid [ω-oxo fatty acid anion]: CHEBI:76309; formula C2HO3R, charge -1; SMILES O=C*C(=O)[O-]
- NAD(+) [NAD(1−)]: CHEBI:57540; formula C21H26N7O14P2, charge -1; SMILES NC(=O)c1ccc[n+]([C@@H]2O[C@H](COP(=O)([O-])OP(=O)([O-])OC[C@H]3O[C@@H](n4cnc5c(N)ncnc54)[C@H](O)[C@@H]3O)[C@@H](O)[C@H]2O)c1
- H2O [water]: CHEBI:15377; formula H2O, charge 0; SMILES O
Right side:
- a dicarboxylate [dicarboxylic acid dianion]: CHEBI:28965; formula C2O4R, charge -2; SMILES O=C([O-])*C(=O)[O-]
- NADH [NADH(2−)]: CHEBI:57945; formula C21H27N7O14P2, charge -2; SMILES NC(=O)C1=CN([C@@H]2O[C@H](COP(=O)([O-])OP(=O)([O-])OC[C@H]3O[C@@H](n4cnc5c(N)ncnc54)[C@H](O)[C@@H]3O)[C@@H](O)[C@H]2O)C=CC1
- 2 x H(+) [hydron]: CHEBI:15378; formula H, charge 1; SMILES [H+]
Reaction SMILES (left to right): O=C*C(=O)[O-].NC(=O)C1=CC=C[N+]([C@@H]2O[C@H](COP(=O)([O-])OP(=O)([O-])OC[C@H]3O[C@@H](N4C=NC5=C4N=CN=C5N)[C@H](O)[C@@H]3O)[C@@H](O)[C@H]2O)=C1.[H]O[H]>>O=C([O-])*C(=O)[O-].NC(=O)C1=CN([C@@H]2O[C@H](COP(=O)([O-])OP(=O)([O-])OC[C@H]3O[C@@H](N4C=NC5=C4N=CN=C5N)[C@H](O)[C@@H]3O)[C@@H](O)[C@H]2O)C=CC1.[H+].[H+]
Status: approved, chemically balanced.
Gene Ontology function: GO:0004029 aldehyde dehydrogenase (NAD+) activity
Specific form of: an aldehyde + NAD(+) + H2O = a carboxylate + NADH + 2 H(+) (RHEA:16185)

Literature: PMID:18182499
